Glycine biosynthesis in Clostridium botulinum (strain Eklund 17B / Type B)

Class: Amino-acid biosynthesis

Sub-pathway: glycine from L-serine
Step 1 of 1: Serine hydroxymethyltransferase, gene glyA (CLL_A1084), UniProt B2TN52, EC 2.1.2.1
  (6R)-5,10-methylene-5,6,7,8-tetrahydrofolate + glycine + H2O = (6S)-5,6,7,8-tetrahydrofolate + L-serine [RHEA:15481]
  Cofactors: pyridoxal 5'-phosphate
  Location: Cytoplasm
  Function: Catalyzes the reversible interconversion of serine and glycine with tetrahydrofolate (THF) serving as the one-carbon carrier. This reaction serves as the major source of one-carbon groups required for the biosynthesis of purines, thymidylate, methionine, and other important biomolecules. Also exhibits THF-independent aldolase activity toward beta-hydroxyamino acids, producing glycine and aldehydes, via a retro-aldol mechanism.
  Evidence for the pathway: by sequence model
